Candidate Homo sapiens genes, from OCR of the figure and alias matching: ERG

Caption: Model of the SREBP activation pathway in K. phaffii. Under conditions of sterol depletion, the transcription factors Hms1-1 and Hms1-2 are activated and trafficked to the Golgi membrane by the escort protein Scp. Presumably at the Golgi, the Dsc complex mediates their proteolytic cleavage, generating N-terminal fragments that translocate to the nucleus. There, the activated forms of Hms1-1 and Hms1-2 induce the expression of genes involved in ergosterol biosynthesis. Additionally, Hms1-1 likely undergoes sumoylation, adding a further layer of post-translational regulation to its transcriptional activity
Paper: Sterol regulation in Komagataella phaffii: Identification of sterol regulatory element binding proteins and their activation pathway. Simon Arhar, et al. J Biol Chem. 2025 Sep;301(9). PMC12926077, F7
Pathway figure: The SREBP activation pathway in K
